Possible Homo sapiens genes, matched automatically to the figure's text: GATA3, HIF1A, KLF2
Possible Mus musculus genes, matched automatically to the figure's text: oh, Gata3, Hif1a, Klf2

Caption: ILC2s rely on diet-derived nutrient and micro-nutrient cues to regulate their metabolism and phenotype. Various diet-derived nutrients and micro-nutrients have been identified as important regulators of ILC2 immunometabolic pathways. Short chain fatty acids, such as butyrate, suppress ILC2 effector activity by reducing the expression of Gata3, il-5, and il-13. Calcium also suppresses ILC2 activity by repressing the NF-kB pathway via increasing KLF2 expression. Contrastingly, Zinc has been identified as an essential cofactor for the transcription of pro-inflammatory genes in ILC2s, where zinc supplementation precipitates an increase in MAPK and NF-kB activity. Changes to intracellular iron concentrations have also been shown to alter the metabolism of ILC2s, particularly via the HIF1a pathway, whereby increased iron availability has been associated with reduced HIF1a signaling, and by extension, a reduction in pro-inflammatory phenotypes. Retinoic acid, a derivative of retinol (Vitamin A), has been shown to increase the production of the anti-inflammatory cytokine IL-10 by ILC2s
Paper: The Expanding Role of ILC2s in Allergic Airways Disease. Jafar Cain, et al. Allergy. 2026 Jan;81(1). PMC13282975, F4
Pathway figure: ILC2s rely on diet-derived nutrient and micro-nutrient cues to regulate their metabolism and phenotype
